Organism: Lactobacillus acidophilus (strain ATCC 700396 / NCK56 / N2 / NCFM)

Member: Acyl carrier protein, gene acpP (LBA1307), UniProt Q5FJI8
  Location: Cytoplasm
  Function: Carrier of the growing fatty acid chain in fatty acid biosynthesis.
  Evidence for the pathway: by sequence model

Pathway: fatty acid biosynthesis (lipid metabolism) in Lactobacillus acidophilus (strain ATCC 700396 / NCK56 / N2 / NCFM).
